Candidate Homo sapiens genes, from OCR of the figure and alias matching: TAS2R6P, PTPN6, NR0B2, PTPN11, YAP1, TAFAZZIN, WWTR1, TGFBI, SMAD1, SMAD4, SMAD5, SMAD6, SMAD7, SMAD9, SMAD2, SMAD3, TP53, TP63, TP73, SERPINE1, CCN2

Caption: SALL4 mediates the inhibition of SHP2 through the DOT1L/H3K79me2 signaling pathway in myocardial fibroblasts, thereby promoting the YAP/TAZ signaling pathway and contributing to the progression of myocardial infarction
Paper: SALL4 mediates SHP2 inhibition in myocardial fibroblasts through the DOT1L/H3K79me2 signaling pathway to promote the progression of myocardial infarction. Yanhong Zong, et al. Sci Rep. 2024;14(NA). PMC11680873, F6
Pathway figure: SALL4 mediates SHP2 inhibition in myocardial fibroblasts through the DOT1L/H3K79me2 signaling pathway to promote the progression of myocardial infarction
